Oxyresveratrol
KEGG compound C10273

## Properties
* Formula: C14H12O4
* Exact mass: 244.0736
* Mol weight: 244.24

## Classification
* Lipids > PK  Polyketides > PK13 Aromatic polyketides > PK1309 Diphenyl ethers, biphenyls, dibenzyls and stilbenes
* Phytochemical compounds > Shikimate / acetate-malonate pathway derived compounds > Stilbenoids > Stilbenes

## Cross-references
* CAS: 29700-22-9
* PubChem: 12459
* ChEBI: 7870
* LIPIDMAPS: LMPK13090011
* KNApSAcK: C00002893
* PDB-CCD: EZE[PDBj]
* J-GLOBAL: J1.642.690C
